Expression of PROK1 (A) and PROK2 (B)
Prokineticin signaling in heart-brain developmental axis: Therapeutic options for heart and brain injuries. Laurent Désaubry, et al. Pharmacol Res. ;160:105190-105190. PMC7674124, F1

Expressions of PROK1 can be positively regulated by estrogen, progesterone, follicle stimulating hormone (FSH) and human chorionic gonadotropin (hCG), as well as hypoxia-inducible factor-1α (HIF-1α), peroxisome proliferator-activated receptor gamma (PPARγ), and insulin. Homeobox transcriptional factors (distal-less homeobox 1 and 2) can repress expression of PROK1. Expression of PROK2 is positively regulated by circadian rhythm genes (Bmal and clock), olfactory neurogenesis proneuronal basic helix-loop-helix factors (neurogenin1 (Ngn1), hypoxia and oxidative stress via CACGTG-E box elements on PROK2 promoters, and angiogenesis via vascular endothelial growth factor (VEGF)/Tbmx20, a T-box gene, pathway. Granulocyte colony stimulating factor in human monocytes, lymphocytes and neurons also regulates PROK2. PKR1 or NMDR also regulates expression of PROK2.

Text mining of the figure suggests these Homo sapiens genes: HIF1A, PROK1, CLOCK, PROK2, TBX20
